Organism: Homo sapiens
Source: CellTalkDB, role

Members (812):
1. 2, A2M, AANAT, ACE, ACE2, ACTR2, ADA, ADAM10, ADAM12, ADAM15, ADAM17, ADAM2, ADAM28, ADAM9, ADAMTS3, ADCYAP1, ADIPOQ, ADM, ADM2, AFDN, AGRN, AGRP, AGT, AGTRAP, AHSG, ALB, ALKAL1, ALKAL2, ALOX5AP, AMELX, AMH, ANG, ANGPT1, ANGPT2, ANGPT4, ANGPTL1, ANGPTL2, ANGPTL3, ANGPTL4, ANOS1, ANXA1, APELA, APLN, APOA1, APOA2, APOA4, APOB, APOC1, APOC2, APOC3
2. APOC4, APOD, APOE, APP, AREG, ARF1, ARF4, ARF6, ARPC5, ARTN, ASIP, AVP, AZGP1, B2M, BCAN, BDNF, BGN, BMP1, BMP10, BMP15, BMP2, BMP3, BMP4, BMP5, BMP6, BMP7, BMP8A, BMP8B, BSG, BST1, BST2, BTC, BTLA, C1QA, C1QB, C1QTNF1, C1QTNF5, C3, C4A, C4B, C4BPA, C5, CALCA, CALCB, CALM1, CALM2, CALM3, CALML3, CALR, CAMP
3. CCK, CCL1, CCL11, CCL13, CCL14, CCL15, CCL16, CCL17, CCL18, CCL19, CCL2, CCL20, CCL21, CCL22, CCL23, CCL24, CCL25, CCL26, CCL27, CCL28, CCL3, CCL3L1, CCL4, CCL5, CCL7, CCL8, CCN1, CCN2, CCN3, CCN6, CD14, CD160, CD200, CD24, CD274, CD34, CD40LG, CD55, CD58, CD59, CD5L, CD6, CD70, CD86, CD99, CDH1, CEACAM1, CEACAM16, CEACAM5, CEACAM6
4. CEL, CER1, CFC1, CFH, CGA, CGB8, CGN, CHAD, CKLF, CLCF1, CLEC2A, CLEC2B, CLEC2D, CLEC3A, CNTF, CNTN2, CNTN3, CNTN4, COL11A1, COL14A1, COL16A1, COL18A1, COL1A1, COL1A2, COL2A1, COL3A1, COL4A1, COL4A2, COL4A3, COL4A4, COL4A5, COL4A6, COL5A1, COL5A2, COL6A1, COL6A2, COL6A3, COL7A1, COL8A1, COL8A2, COL9A1, COL9A2, COL9A3, COLQ, COMP, CORT, CP, CPAMD8, CRH, CRIPTO
5. CRISP2, CRISP3, CRP, CSF1, CSF2, CSF3, CSH1, CSH2, CSHL1, CTF1, CTHRC1, CUBN, CX3CL1, CXCL1, CXCL10, CXCL11, CXCL12, CXCL13, CXCL14, CXCL16, CXCL17, CXCL2, CXCL3, CXCL5, CXCL6, CXCL8, CXCL9, DCN, DEFB1, DEFB103B, DEFB106B, DEFB4A, DHH, DKK1, DKK2, DKK3, DKK4, DLK1, DLK2, DLL1, DLL3, DLL4, DMP1, DRAXIN, DSC1, DSC2, DSC3, DSCAM, DSPP, EBI3
6. EDA, EDIL3, EDN1, EDN2, EDN3, EFEMP1, EFEMP2, EFNA1, EFNA2, EFNA3, EFNA4, EFNA5, EFNB1, EFNB2, EFNB3, EGF, EPGN, EPO, EREG, F10, F11, F12, F13A1, F2, F7, F8, F9, FABP5, FADD, FAM3C, FARP2, FASLG, FAT4, FBLN1, FBLN2, FBN1, FCN2, FGA, FGB, FGF1, FGF10, FGF11, FGF12, FGF13, FGF14, FGF16, FGF17, FGF18, FGF19, FGF2
7. FGF20, FGF21, FGF22, FGF23, FGF3, FGF4, FGF5, FGF6, FGF7, FGF8, FGF9, FGG, FGL1, FLT3LG, FN1, FSHB, FST, FYN, GAD1, GAL, GALP, GAS6, GAST, GC, GCG, GDF1, GDF10, GDF11, GDF15, GDF2, GDF5, GDF6, GDF7, GDF9, GDNF, GH1, GH2, GHRH, GHRL, GIP, GNAI2, GNAS, GNB3, GNRH1, GNRH2, GPC3, GPHA2, GPI, GREM1, GRN
8. GRP, GSTM2, GSTO1, GSTP1, GUCA2A, GUCA2B, GZMB, HAS2, HBEGF, HCRT, HDC, HEBP1, HGF, HLA-A, HLA-B, HLA-C, HLA-E, HLA-G, HMGB1, HP, HPX, HRAS, HRG, HSP90AA1, HSP90B1, HSPA1A, HSPA4, HSPA8, HSPG2, IAPP, IBSP, ICAM1, ICAM2, ICAM3, ICAM4, ICAM5, ICOSLG, IFNA10, IFNA13, IFNA14, IFNA16, IFNA17, IFNA2, IFNA21, IFNA4, IFNA5, IFNA6, IFNA7, IFNA8, IFNB1
9. IFNE, IFNG, IFNL1, IFNL2, IFNL3, IFNW1, IGF1, IGF2, IGFBP4, IGFL1, IGFL2, IGFL3, IHH, IL10, IL11, IL12A, IL12B, IL13, IL15, IL16, IL17A, IL17B, IL17C, IL17F, IL18, IL19, IL1A, IL1B, IL1F10, IL1RN, IL2, IL20, IL21, IL22, IL23A, IL24, IL25, IL26, IL27, IL3, IL31, IL33, IL34, IL36A, IL36B, IL36G, IL37, IL4, IL5, IL6
10. IL7, IL9, INHA, INHBA, INHBB, INHBC, INHBE, INS, INSL3, INSL5, IRAK4, ITGB3BP, ITIH2, IZUMO1, JAG1, JAG2, JAM3, KISS1, KITLG, KLK3, KNG1, L1CAM, LACRT, LAMA1, LAMA2, LAMA3, LAMA4, LAMA5, LAMB1, LAMB2, LAMB3, LAMC1, LAMC2, LAMC3, LCN1, LCN2, LEFTY1, LEFTY2, LEP, LGALS1, LGALS3BP, LGALS8, LGALS9, LHB, LIF, LIN7C, LIPC, LIPH, LMAN1, LPA
11. LPL, LRIG1, LRIG2, LRPAP1, LTA, LTB, LTBP1, LTBP3, LTF, LUM, LYPD3, LYZ, MADCAM1, MATN1, MBL2, MDK, MEGF10, MELTF, MEPE, MFAP2, MFAP5, MFGE8, MFNG, MIA, MICA, MICB, MIF, MLN, MMP1, MMP12, MMP13, MMP2, MMP7, MMP9, MST1, MSTN, MTMR4, MUC7, NAMPT, NCAM1, NCAN, NCR3LG1, NDP, NGF, NID1, NID2, NLGN1, NLGN2, NLGN3, NMB
12. NMS, NMU, NODAL, NPB, NPFF, NPNT, NPPA, NPPB, NPPC, NPS, NPTX1, NPTX2, NPVF, NPW, NPY, NRG1, NRG2, NRG3, NRG4, NRTN, NTF3, NTF4, NTN1, NTN3, NTN4, NTNG1, NTNG2, NTS, NUCB2, NXPH1, NXPH2, NXPH3, OBP2A, OLFM2, OMG, ORM1, OSM, OSTN, OXT, P4HB, PCSK1N, PCSK9, PDAP1, PDCD1LG2, PDGFA, PDGFB, PDGFC, PDGFD, PDX1, PDYN
13. PENK, PF4, PGF, PI3, PIGA, PIGF, PIP, PKM, PLA2G10, PLAT, PLAU, PLG, PLTP, PMCH, PNOC, PODXL, PODXL2, POMC, PON2, PPBP, PPY, PRG4, PRL, PRLH, PRND, PROC, PROK1, PROK2, PROS1, PSAP, PSEN1, PSPN, PTGS2, PTH, PTH2, PTHLH, PTMA, PTN, PTPN11, PTPN6, PYY, QDPR, QRFP, RAET1E, RAET1G, RAET1L, RARRES2, RBP3, RBP4, RELN
14. REN, RETN, RGMA, RGMB, RIMS1, RIMS2, RLN1, RLN2, RLN3, RNASE2, RPH3A, RSPO1, RSPO2, RSPO3, RSPO4, RTN4, S100A1, S100A10, S100A12, S100A4, S100A8, S100A9, S100B, SAA1, SCGB1A1, SCGB3A1, SCGB3A2, SCT, SELPLG, SEMA3A, SEMA3B, SEMA3C, SEMA3D, SEMA3E, SEMA3F, SEMA3G, SEMA4A, SEMA4B, SEMA4C, SEMA4D, SEMA4F, SEMA4G, SEMA5A, SEMA6A, SEMA6D, SEMA7A, SERPINA1, SERPINA7, SERPINC1, SERPINE1
15. SERPINE2, SERPING1, SFRP1, SFRP2, SFTPA1, SFTPA2, SFTPD, SHANK1, SHANK2, SHBG, SHH, SLIT1, SLIT2, SLIT3, SLPI, SLURP1, SORBS1, SOST, SOSTDC1, SPINK1, SPINT1, SPON2, SPP1, SPTAN1, SPTBN2, SPX, SST, ST6GAL1, SYK, SYTL3, TAC1, TAC3, TAC4, TCN2, TCTN1, TF, TFF1, TFF2, TFPI, TG, TGFA, TGFB1, TGFB2, TGFB3, TGM2, TGS1, THBS1, THBS2, THPO, TIMP1
16. TIMP2, TIMP3, TLN1, TNC, TNF, TNFSF10, TNFSF11, TNFSF12, TNFSF13, TNFSF13B, TNFSF14, TNFSF15, TNFSF18, TNFSF4, TNFSF8, TNFSF9, TPH1, TRH, TSHB, TSLP, UCN, UCN2, UCN3, ULBP1, ULBP2, ULBP3, UTS2, UTS2B, VASP, VCAM1, VCAN, VCL, VEGFA, VEGFB, VEGFC, VEGFD, VIM, VIP, VTN, VWF, WIF1, WNT1, WNT11, WNT16, WNT2, WNT2B, WNT3, WNT3A, WNT4, WNT5A
17. WNT5B, WNT6, WNT7A, WNT7B, WNT8A, WNT8B, WNT9B, XCL1, XCL2, YARS1, ZG16B, ZP3

Category: ligand